MNXR132699: L-3-cyanoalanine synthase

Reaction: 3-cyano-L-alanine (MNXM1105116) + sulfanediyl group (MNXM740690) = cyanide (MNXM1107738) + L-cysteine (MNXM738068)
Not balanced or not checked.
EC numbers: 4.4.1.9 (L-3-cyanoalanine synthase)

The same reaction in each source database:
- SABIO-RK 3312: L-Cysteine + Cyanide = 3-Cyano-L-alanine + Sulfide
